Mkango2019 - Dynamics of Breast Cancer under DifferentRates of Chemoradiotherapy (BioModels MODEL1912120005)

Dynamics of Breast Cancer under Different Rates of Chemoradiotherapy.
Mkango SB1, Shaban N1, Mureithi E1, Ngoma T2.
Author information

1
    Department of Mathematics, University of Dar es Salaam, P.O. Box 35062, Dar es Salaam, Tanzania.
2
    Department of Clinical Oncology, Muhimbili University of Health and Allied Sciences, P.O. Box 65000, Dar es Salaam, Tanzania.

Abstract

A type of cancer which originates from the breast tissue is referred to as breast cancer. Globally, it is the most common cause of death in women. Treatments such as radiotherapy, chemotherapy, hormone therapy, immunotherapy, and gene therapy are the main strategies in the fight against breast cancer. The present study aims at investigating the effects of the combined radiotherapy and chemotherapy as a way to treat breast cancer, and different treatment approaches are incorporated into the model. Also, the model is fitted to data on patients with breast cancer in Tanzania. We determine new treatment strategies, and finally, we show that when sufficient amount of chemotherapy and radiotherapy with a low decay rate is used, the drug will be significantly more effective in combating the disease while health cells remain above the threshold.

Copyright © 2019 Sara B. Mkango et al.
Publication: Dynamics of Breast Cancer under Different Rates of Chemoradiotherapy. | Mkango SB, Shaban N, Mureithi E, Ngoma T | Computational and mathematical methods in medicine , 1/ 2019 , Volume 2019 , pages: 5216346 , PubMed ID: 31611927 | Department of Mathematics, University of Dar es Salaam, P.O. Box 35062, Dar es Salaam, Tanzania. | A type of cancer which originates from the breast tissue is referred to as breast cancer. Globally, it is the most common cause of death in women. Treatments such as radiotherapy, chemotherapy, hormone therapy, immunotherapy, and gene therapy are the main strategies in the fight against breast cancer. The present study aims at investigating the effects of the combined radiotherapy and chemotherapy as a way to treat breast cancer, and different treatment approaches are incorporated into the model. Also, the model is fitted to data on patients with breast cancer in Tanzania. We determine new treatment strategies, and finally, we show that when sufficient amount of chemotherapy and radiotherapy with a low decay rate is used, the drug will be significantly more effective in combating the disease while health cells remain above the threshold.

Format: SBML (L2V4)

Annotations: hasInstance (2 statements); Taxonomy Homo sapiens; Mathematical Modelling Ontology Ordinary differential equation model; hasTaxon (1 statement); Taxonomy Homo sapiens; hasProperty (1 statement); Mathematical Modelling Ontology Ordinary differential equation model